Caption: A working schema of the senescence pathway performed by the dually located WHY1 in combination with H2O2. The nuclear isoform of WHY1 is represented as both a large molecular mass protein (L-band, bigger letters) and a small molecular mass protein (S-band, smaller letters). The WHY1 has dual functions in plastids and the nucleus. Loss of WHY1 or shifting the proteins to plastids increases H2O2 accumulation through an unknown pathway, resulting in a senescence phenotype. Elevated H2O2 represses nuclear WHY1 accumulation, promoting H3K9ac enrichment and RNAP II recruitment globally and specifically at the WRKY53 locus, and stimulating early senescence. Thus, distribution of WHY1 organelle isoforms and the putative feedback of H2O2 form a circularly integrated regulatory network during plant senescence in Arabidopsis. Plastid is shown as a green ovary, nucleus as a grey ovary, lines for regulation, fat arrows for transfer or translocation, and broken lines for uncertainty.
Paper: H2O2 as a Feedback Signal on Dual-Located WHIRLY1 Associates with Leaf Senescence in Arabidopsis. Wenfang Lin, et al. Cells. 2019 Dec;8(12):1585. PMC6952816, F8
Pathway figure: A working schema of the senescence pathway performed by the dually located WHY1 in combination with H2O2
